A compound

Properties:
Formula: C9H12N2O5S
Exact mass: 260.0467
Mol weight: 260.267

Classification:
Glycosides > C-glycosides

The compound described above: Tiazofurin
KEGG compound C22196
Also called: Tiazofurine

Comment:
Same as: D06130

Cross-references:
PubChem: 405226387
PDB-CCD: TIZ[PDBj]
